# GPHN
Type: protein
Organism: Homo sapiens
Identifier: Q9NQX3
Protein name: Gephyrin

Curated causal relations that act on it:
1. GABARAP (Gamma-aminobutyric acid receptor-associated protein) up-regulates the activity of GPHN by binding.
  Evidence (PMID 25882190; Homo sapiens, neuron): The GABA(A)R-associated protein GABARAP was found to bind to the gamma2 subunit of GABA(A)Rs. Here we show that GABARAP interacts with gephyrin in both biochemical assays and transfected cells. Our data indicate that GABARAP-gephyrin interactions are not important for postsynaptic GABA(A)R anchoring but may be implicated in receptor sorting and/or targeting mechanisms.
2. ERK1/2 (protein family: MAPK3, MAPK1) down-regulates GPHN by phosphorylation at Ser268 (ASLSTTPsESPRAQA).
  Evidence (PMID 23408424; Homo sapiens, brain): Erk phosphorylates gephyrin at ser-268 to regulate size of gephyrin postsynaptic scaffold and strength of gabaergic transmission./ Ser-268 phosphorylation restricts gephyrin cluster size via calpain 1 proteolysis
3. GSK3B (Glycogen synthase kinase-3 beta) down-regulates GPHN by phosphorylation at Ser270 (LSTTPSEsPRAQATS).
  Evidence (PMID 23408424; Homo sapiens, brain): Identification of gsk3_ as the kinase targeting ser-270 /phosphorylation at ser-270 promotes gephyrin processing by calpain